Pathway figure: PKA signaling pathway in adrenal tumorigenesis and related mouse models
Paper: Mouse Models Recapitulating Human Adrenocortical Tumors: What Is Lacking?. Felicia Leccia, et al. Front Endocrinol (Lausanne). 2016;7:93. PMC4945639, F1
Candidate Mus musculus genes, from OCR of the figure and alias matching: Gip, Mc2r, Gy, ac, Pde8b, sb

Caption: PKA signaling pathway in adrenal tumorigenesis and related mouse models. (A) Under normal conditions, ACTH binds to MC2R, a G-protein-coupled receptor (GPCR) that activates adenylate cyclase (AC) via Gsα, thus increasing intracellular levels of cAMP. Upon binding of cAMP to regulatory subunits (R) of PKA, the complex dissociates releasing the catalytic subunits (C) which in turn phosphorylate (among others) the cAMP-responsive element-binding protein (CREB). Once phosphorylated, CREB transcription factor regulates the expression of steroidogenic and proliferative genes. In absence of ACTH, the pathway is repressed through the activity of several phosphodiesterases (PDE) that inactivate cAMP. (B) Molecular alterations of several components of cAMP/PKA signaling pathway cause adrenal hyperplasias and tumors. (1) Activating mutations of MC2R found in PBMAH patients lead to higher activation of the pathway. No mouse model is actually available for Mcr2 activating mutations. (2) Hormones other than ACTH (GIP/hCG/LH), through ectopic expression of several GPCRs, may induce ACTH-independent hypercortisolism in PBMAH patients. Xenograft mouse models nicely recapitulate this pathologic context. (3) Activating mutations in GNAS gene, encoding for the subunit α of the stimulatory G protein, causes higher activation of the pathway. These mutations are the cause of adrenal hyperplasia associated with Cushing’s syndrome in Mc-Cune Albright syndrome, whereas somatic mutations have been found in cortisol-producing adenomas. No mouse model is actually available for Gnas-activating mutations. (4) Inactivating mutations in PDE genes lead to an accumulation of cAMP, thus causing the persistent activation of the pathway in absence of ACTH and they have been associated with PBMAH and hypercortisolism. Whole-body PDE8B knockout mice developed mild hyperplasia. (5a) Most inactivating mutations in the PRKARIA gene, encoding the 1α regulatory subunit (R1α) of the PKA, lead to aberrant transcripts and to the absence of the protein, resulting in constitutive activation of PKA. Adrenocortical-specific Prkar1a knockout (AdKO) mice develop a PPNAD-like syndrome with adrenal hyperplasia and ACTH-independent hypercorticosteronism. (5b) Some PRKARIA gene mutations lead to expressed mutated (truncated) R1α proteins that also cause increased PKA activation. These mutations are associated with a more severe phenotype for reasons still not understood to date. No mouse model is available for expressed mutated R1α proteins. (6) Mutations in the PRKACA gene encoding for the catalytic subunit α (Cα) of the PKA alter its interaction with regulatory subunits leading to constitutive activation of PKA-Cα and increased steroidogenesis. These mutations have been identified in many patients with cortisol-producing adenomas. No mouse model is actually available for Prkaca activating mutations. (7) Inactivating germline and somatic mutations in the armadillo repeat-containing 5 (ARMC5) gene have been identified in ~50% of patients with PBMAH. The function and the mechanisms by which ARMC5 contributes to the pathogenesis of PBMAH are unknown. In vitro studies suggest a role in steroidogenesis and apoptosis processes and a possible interplay with the PKA pathway, which is supported by the association of ARMC5 mutations with particular expression profile of GPCRs. No loss of function mouse model is actually available for Armc5.
